ADY3 (SGD:S000002398)
GO-CAM causal activity model. Organism: Saccharomyces cerevisiae S288C.

Annotated activities:
- ADY3 acts in ascospore-type prospore membrane formation [mutant phenotype: PMID 11742972]
- ADY3 acts in mitochondrion inheritance [mutant phenotype: PMID 17905927]
- ADY3 has no recorded molecular function [no data found: GO_REF:0000015]
- ADY3 acts in ascospore wall assembly [mutant phenotype: PMID 11973299]
- ADY3 acts in sporulation resulting in formation of a cellular spore [mutant phenotype: PMID 11470404]
Other statements:
- ADY3 (located in prospore membrane leading edge) [high throughput direct assay: PMID 24390141]
- ADY3 (located in prospore membrane) [direct assay: PMID 11742972]
- ADY3 (located in spindle pole body) [physical interaction: PMID 11973299]